GLI3 (Homo sapiens): relations recorded in PhosphoSitePlus

GLI3 has its phosphorylation controlled by PRKACA [PMID 10693759, 16371461, 16611981, 16705181, 17102630, 17283082 and 8 more].